# Bergenin (JAN)
KEGG drug D01040

## Properties
- Formula: C14H16O9
- Exact mass: 328.0794
- Mol weight: 328.27
- Source: Mallotus japonicus

## Efficacy
- Antibiotic, Anti-inflammatory

## Comment
- Bergenin: major constituent of Mallotus japonicus
- Same as: C09919

## Cross-references
- CAS: 477-90-7
- PubChem: 7848103
- ChEBI: 69499
- LigandBox: D01040
- J-GLOBAL: J475.124H
